NtrC regulon
Magnetospirillum magnetotacticum MS-1, RegPrecise 3

Biological process: Nitrogen assimilation
Effector: Phosphorylated NtrB, signal histidine kinase
Regulator family: Fis
Regulator locus tag: Magn03007968
Regulog: NtrC - Rhodospirillales
Regulator type: Transcription factor
Regulation mode: activator (repressor)
Size: 16 genes in 6 operons
Method: comparative genomics reconstruction; positions are relative to the first gene's start codon

Regulated operons:
Operon amtB2
  Site: TGATTAAATTTTATGCA at -159 (score 4.6)
  amtB2 (Magn03007796): Ammonium transporter
Operon nrtA3-nrtB3-nrtC3-nrtA2-nasD-nasE-nasA
  Site: AGATTAAAATTTGTGCA at -299 (score 4.2)
  nrtA3 (Magn03011018): Nitrate ABC transporter, substrate-binding component
  nrtB3 (Magn03011017): Nitrate ABC transporter, permease component
  nrtC3 (Magn03011016): Nitrate ABC transporter, ATP-binding component
  nrtA2 (Magn03011015): Nitrate ABC transporter, substrate-binding component
  nasD (Magn03011014): Nitrite reductase, large subunit (EC 1.7.1.4)
  nasE (Magn03011013): Nitrite reductase, small subunit (EC 1.7.1.4)
  nasA (Magn03011012): Assimilatory nitrate reductase large subunit (EC:1.7.99.4)
Operon glnK
  Site: CGCTCAAGATTCGTGCG at -241 (score 4.2)
  glnK (Magn03010461): Nitrogen regulatory protein P-II
Operon nifR3-ntrB-ntrC-ntrY
  Site: TGCATAATAAATACGCA at -20 (score 4.6)
  nifR3 (Magn03007966): Nitrogen assimilation transcriptional regulator NtrX, Fis family
  ntrB (Magn03007967): Nitrogen regulation protein NR(II) (EC 2.7.3.-)
  ntrC (Magn03007968): Nitrogen regulation protein NR(I), Fis family
  ntrY (Magn03007969): Nitrogen regulation protein NtrY, sensor kinase (EC 2.7.3.-)
Operon glnB
  Site: TGCCTGTTTCGTGCGCA at -116 (score 3.8)
  glnB (Magn03006007): Nitrogen regulatory protein P-II
Operon glnB-glnA
  Site: TGCCCATGAATTAGGCG at -162 (score 4.7)
  glnB (Magn03011147): Nitrogen regulatory protein P-II
  glnA (Magn03011148): Glutamine synthetase type I (EC 6.3.1.2)
